Deletion of IFT80 Impairs Epiphyseal and Articular Cartilage Formation Due to Disruption of Chondrocyte Differentiation - PMID:26098911 - KRC
GO-CAM causal activity model. Organism: Mus musculus.

Steps, upstream to downstream:
1. activity of Ift80 [mutant phenotype: PMID 26098911]
   is causally upstream of or within step 2 (non-motile cilium assembly) [mutant phenotype: PMID 26098911]

2. non-motile cilium assembly
   occurs in: chondrocyte [PMID 26098911]
   is causally upstream of, positive effect (+) step 3 (smoothened signaling pathway) [mutant phenotype: PMID 26098911]

3. smoothened signaling pathway
   occurs in: chondrocyte [PMID 26098911]
   part of: growth plate cartilage chondrocyte differentiation [PMID 26098911]

4. activity of Ift80 [mutant phenotype: PMID 26098911]
   is causally upstream of or within limb development [mutant phenotype: PMID 26098911]

5. activity of Ift80 [mutant phenotype: PMID 26098911]
   is causally upstream of or within growth plate cartilage development [mutant phenotype: PMID 26098911]

6. activity of Ift80 [mutant phenotype: PMID 26098911]
   is causally upstream of or within articular cartilage development [mutant phenotype: PMID 26098911]

7. activity of Ift80 [mutant phenotype: PMID 26098911]
   is causally upstream of or within endochondral ossification [mutant phenotype: PMID 26098911]

Gene products: Ift80